RHEA:51112: (4Z,7Z,10Z,13Z,16Z)-docosapentaenoate + reduced [NADPH--hemoprotein reductase] + O2 = 20-hydroxy-(4Z,7Z,10Z,13Z,16Z)-docosapentaenoate + oxidized [NADPH--hemoprotein reductase] + H2O + H(+)

Left side:
- (4Z,7Z,10Z,13Z,16Z)-docosapentaenoate: CHEBI:77226; formula C22H33O2, charge -1; SMILES CCCCC/C=C\C/C=C\C/C=C\C/C=C\C/C=C\CCC(=O)[O-]
- reduced [NADPH--hemoprotein reductase]: GENERIC:11964; reactive part FMNH2 (CHEBI:57618)
- O2 [dioxygen]: CHEBI:15379; formula O2, charge 0; SMILES O=O
Right side:
- 20-hydroxy-(4Z,7Z,10Z,13Z,16Z)-docosapentaenoate [(4Z,7Z,10Z,13Z,16Z)-20-hydroxydocosapentaenoate]: CHEBI:133939; formula C22H33O3, charge -1; SMILES CCC(O)CC/C=C\C/C=C\C/C=C\C/C=C\C/C=C\CCC(=O)[O-]
- oxidized [NADPH--hemoprotein reductase]: GENERIC:11965; reactive part FMN (CHEBI:58210)
- H2O [water]: CHEBI:15377; formula H2O, charge 0; SMILES O
- H(+) [hydron]: CHEBI:15378; formula H, charge 1; SMILES [H+]
Reaction SMILES (left to right): CCCCC/C=C\C/C=C\C/C=C\C/C=C\C/C=C\CCC(=O)[O-].CC1=C(C)C=C2C(=C1)NC1=C(NC(=O)NC1=O)N2C[C@H](O)[C@H](O)[C@H](O)COP(=O)([O-])[O-].O=O>>CCC(O)CC/C=C\C/C=C\C/C=C\C/C=C\C/C=C\CCC(=O)[O-].CC1=C(C)C=C2C(=C1)/N=C1/C(=O)[N-]C(=O)N=C1N2C[C@H](O)[C@H](O)[C@H](O)COP(=O)([O-])[O-].[H]O[H].[H+]
Status: approved, chemically balanced.

Enzymes curated in Swiss-Prot (1 proteins, 1 organisms):
- Homo sapiens (Human): CYP4F8, Cytochrome P450 4F8 (P98187; physiological direction left-to-right; experimental; PMID:16112640)

Literature: PMID:16112640
